Curated chemical-gene interactions, Comparative Toxicogenomics Database
Organism: Mus musculus

Interactions in context:
- the compound binds to and results in decreased activity of HRH3 protein (PMID 7957603)

Compound: thioperamide (MeSH C052075)
